Organism: Staphylococcus aureus (strain MSSA476)

Sub-pathway: 5-aminolevulinate from L-glutamyl-tRNA(Glu)
Step 1 of 2: Glutamyl-tRNA reductase, gene hemA (SAS1601), UniProt Q6G8Q3, EC 1.2.1.70
  (S)-4-amino-5-oxopentanoate + tRNA(Glu) + NADP(+) = L-glutamyl-tRNA(Glu) + NADPH + H(+) [RHEA:12344]
  Function: Catalyzes the NADPH-dependent reduction of glutamyl-tRNA(Glu) to glutamate 1-semialdehyde (GSA).
  Evidence for the pathway: by sequence model
Step 2 of 2: Glutamate-1-semialdehyde 2,1-aminomutase 1, gene hemL1 (SAS1596), UniProt Q6G8Q8, EC 5.4.3.8
  (S)-4-amino-5-oxopentanoate = 5-aminolevulinate [RHEA:14265]
  Cofactors: pyridoxal 5'-phosphate
  Location: Cytoplasm
  Evidence for the pathway: by sequence model
Step 2 of 2: Glutamate-1-semialdehyde 2,1-aminomutase 2, gene hemL2 (SAS1786), UniProt Q6G870, EC 5.4.3.8
  (S)-4-amino-5-oxopentanoate = 5-aminolevulinate [RHEA:14265]
  Cofactors: pyridoxal 5'-phosphate
  Location: Cytoplasm
  Evidence for the pathway: by sequence model

Sub-pathway: coproporphyrinogen-III from 5-aminolevulinate
Step 1 of 4: Delta-aminolevulinic acid dehydratase, gene hemB (SAS1597), UniProt Q6G8Q7, EC 4.2.1.24
  2 5-aminolevulinate = porphobilinogen + 2 H2O + H(+) [RHEA:24064]
  Cofactors: Zn(2+)
  Function: Catalyzes an early step in the biosynthesis of tetrapyrroles. Binds two molecules of 5-aminolevulinate per subunit, each at a distinct site, and catalyzes their condensation to form porphobilinogen (By similarity).
Step 2 of 4: Porphobilinogen deaminase, gene hemC (SAS1599), UniProt Q6G8Q5, EC 2.5.1.61
  4 porphobilinogen + H2O = hydroxymethylbilane + 4 NH4(+) [RHEA:13185]
  Cofactors: dipyrromethane
  Function: Tetrapolymerization of the monopyrrole PBG into the hydroxymethylbilane pre-uroporphyrinogen in several discrete steps.
  Evidence for the pathway: by sequence model
Step 4 of 4: Uroporphyrinogen decarboxylase, gene hemE (SAS1755), UniProt Q6G8A2, EC 4.1.1.37
  uroporphyrinogen III + 4 H(+) = coproporphyrinogen III + 4 CO2 [RHEA:19865]
  Location: Cytoplasm
  Evidence for the pathway: by sequence model

Pathway: protoporphyrin-IX biosynthesis (porphyrin-containing compound metabolism) in Staphylococcus aureus (strain MSSA476).
